16-deoxyversicolorin A (cpd46967) in ModelSEED biochemistry

formula C18H10O6, charge 0, mass 322.273; SMILES O=C1c2cccc(O)c2C(=O)c2c1cc1c(c2O)[C@@H]2C=CO[C@@H]2O1; InChIKey QLPXJOSOFOPAMO-DCXZOGHSSA-N

Synonyms: (4S,8R)-2,18-dihydroxy-7,9-dioxapentacyclo[10.8.0.03,10.04,8.04,19]icosa-1,3(10),5,11,14(19),15,17-heptaene-13,20-dione

MetaCyc CPD-23464

Formed in:
- Acceptor + (4S,8R,16R)-2,13,16,20-tetrahydroxy-7,9-dioxapentacyclo[10.8.0.0(3,10).0(4,8).0(14,19)]icosa-1(12),2,5,10,13,19-hexaen-18-one <=> H2O + Donor-H2 + 16-deoxyversicolorin A (rxn60631)
Consumed in:
- O2 + Reduced flavin + 16-deoxyversicolorin A <=> H2O + H+ + Flavin + 16-deoxyversicolorin A epoxide (rxn59715)